# PIP2;5
Organism: Arabidopsis thaliana

Ligands in cell-cell communication lists:
- GGT1 (Glutathione hydrolase 1): listed by PlantPhoneDB; from interactome2.0